Reaction: 2'-hydroxygenistein + dimethylallyl diphosphate + H(+) = diphosphate + luteone
Mass and charge balanced.
Compounds:
- 2'-hydroxygenistein (MNXM101549; chebi:140306), C15H9O6, charge -1, SMILES O=C1C(C2=C(O)C=C(O)C=C2)=COC2=CC([O-])=CC(O)=C12
- dimethylallyl diphosphate (MNXM132; chebi:57623), C5H9O7P2, charge -3, SMILES CC(C)=CCOP(=O)([O-])OP(=O)([O-])[O-]
- H(+) (MNXM1; mnx:PROTON), H, charge 1, SMILES [H+]
- diphosphate (MNXM11; chebi:33019), HO7P2, charge -3, SMILES [H]OP(=O)([O-])OP(=O)([O-])[O-]
- luteone (MNXM19114; chebi:27917), C20H18O6, charge 0, SMILES CC(C)=CCC1=C(O)C2=C(C=C1O)OC=C(C1=C(O)C=C(O)C=C1)C2=O

The same reaction in each source database:
- MetaCyc: 2'-hydroxygenistein + prenyl diphosphate => luteone + diphosphate
- ModelSEED: DMAPP + 2'-Hydroxygenistein = PPi + H+ + Luteone

Names: RXN-7142.c; RXN-7142.d; dimethylallyltranstransferase
EC numbers: 2.5.1; 2.5.1.-; 2.5.1.1 (dimethylallyltranstransferase)
Source identifiers: MetaCyc RXN-7142, ModelSEED rxn24248, ModelSEED rxn28334
MetaNetX MNXR121901
